MTA2: pathway-derived functional interactions
Reactome functional interaction network. Organism: Homo sapiens.

- MTA2 acts on [activation] TAF1A, TAF1B, TAF1C, TAF1D, TBP, UBTF.
- MTA2 acts on [catalysis, same complex, shared input] H3-3A, H3C1, H3C15, H4C1.
- MTA2 inhibits (-) [inhibition] CREBBP, EP300, KAT6B, TP63, TP73.
- MTA2 inhibits (-) and is acted on by [activation, inhibition, same complex, shared input] EBF2, HNRNPU.
- MTA2 inhibits (-) and is acted on by [activation, inhibition] ATF2, EGR1, MAF1, PPARG, PPARGC1A, RXRA, TP53.
- MTA2 is functionally linked, without direction, to [same complex, same reaction, shared input] CHD3, CHD4, HDAC1, HDAC2, MBD3, RBBP4, RBBP7, ZNF423.
- MTA2 is functionally linked, without direction, to [same complex, shared input] ACTB, ACTL6A, ARID1A, ARID1B, BCL7A, BCL7B, BCL7C, C19ORF84, DNMT3A, DNMT3L, DPF1, DPF2, DPF3, EHMT2, ERCC6, GATA1, GATAD2A, GATAD2B, MBD2, MBD3L2, PIWIL4, SALL4, SMARCA2, SMARCA4, SMARCB1, SMARCC1, SMARCC2, SMARCD1, SMARCD2, SMARCD3, SMARCE1, SPOCD1, SS18, SS18L1, TRIM28, TTF1, ZFPM1, ZNF93.
- MTA2 is functionally linked, without direction, to [same complex] NY-CO-41.
- MTA2 is functionally linked, without direction, to [same reaction] ARID4A, ARID4B, BRMS1, HDAC3, HDAC5, HDAC7, HMG20B, JUN, KDM1A, MECOM, MTA1, MTA3, NR2E1, PHF21A, RCOR1, REST, SAP18, SAP30, SAP30L, SNAI1, SNAI2, SUDS3.
- MTA2 is functionally linked, without direction, to [shared input] PRMT5, WDR77.